L-asparagine degradation I

Organism: Arabidopsis thaliana
Source: AraCyc 15.0

Reaction steps:
1. L-asparagine + H2O => L-aspartate + ammonium (EC 3.5.1.38, 3.5.1.1; ASPARAGHYD-RXN)
   enzyme: asparaginase, encoded by AT4G00590.1; evidence: computational
   enzyme: asparaginase, encoded by AT5G08100.1, AT3G16150.1; evidence: computational, experimental, PMID 16705405

Genes (4): AT4G00590, ASPGA1, ASPGB1, NIT4

Identifier: ASPARAGINE-DEG1-PWY
Synonyms: asparagine degradation 1
Pathway class: L-asparagine Degradation
Evidence: experimental

Summary:
Asparagine is the first amino acid discovered in plants. It is the major nitrogen transport and storage compound. In plants, asparagine is further metabolized in two routes, via asparaginase (see L-asparagine degradation I) or asparagine aminotransferase (see L-asparagine degradation II). Studies in pea suggested that the predominant route differs in different tissues. The asparaginase pathway predominates in seeds, whereas the aminotransferase pathway predominates in leaves.

In the asparaginase pathway, as depicted here, asparagine is deaminated to release aspartate and ammonia. The liberated ammonia is reassimilated and utilized in synthesis of all nitrogen-containing-compounds of the cell and in particular the amino acids. In plants, there is no evidence that the other product aspartate is further metabolized to phosphoenolpyruvate as depicted in the MetaCyc human pathway (L-asparagine degradation I).
